Regulon: LiuR regulon
Organism: Paracoccus denitrificans PD1222
Source: RegPrecise 3
Regulator type: Transcription factor
Regulation mode: repressor
Size: 5 genes in 1 operons
Method: comparative genomics reconstruction; positions are relative to the first gene's start codon
Biological process: Branched-chain amino acid degradation
Regulator family: MerR
Regulator locus tag: Pden_2866
Regulog: LiuR - Rhodobacterales

Regulated operons:
- liuR-acdH-PF04828-acdA-acdB. Site: CCTTACGCGAACGTCAAC at 5 (score 5.3). Genes: liuR (Pden_2867): Predicted transcriptional regulator LiuR of leucine degradation pathway, MerR family; acdH (Pden_2868): Acyl-CoA dehydrogenase (EC 1.3.99.3); PF04828 (Pden_2869): Glutathione S-transferase, unnamed subgroup (EC 2.5.1.18); acdA (Pden_2870): 3-ketoacyl-CoA thiolase (EC 2.3.1.16) @ Acetyl-CoA acetyltransferase (EC 2.3.1.9); acdB (Pden_2871): Enoyl-CoA hydratase [isoleucine degradation] (EC 4.2.1.17) / 3-hydroxyacyl-CoA dehydrogenase (EC 1.1.1.35) / 3-hydroxybutyryl-CoA epimerase (EC 5.1.2.3).
